# Module M25.12: negative regulation of transcription, DNA-templated

Organism: Bacillus subtilis subsp. subtilis str. 168
Source: Abasy Atlas
Method: natural decomposition of the regulatory network into locally independent modules

Genes:
- nrdR: transcriptional repressor NrdR

Enriched processes: negative regulation of transcription, DNA-templated (GO:0045892, q = 3.9e-02)
